iCBG21FR (BioModels MODEL2102050001): G cgb00362
Organism: Corynebacterium glutamicum ATCC 13032
21 reactions and 17 genes.

1. 3-oxoadipyl-CoA thiolase (3OXCOAT), EC 2.3.1.174, 2.3.1.16
   3-Oxoadipyl-CoA + CoA -> Succinyl-CoA + Acetyl-CoA  (cytosol)
   Genes: lcl_NC_006958_1_prot_WP_003859251_1_2275

2. Acetyl-CoA C-acetyltransferase (ACACT1r), EC 2.3.1.9
   2 Acetyl-CoA <-> CoA + Acetoacetyl-CoA  (cytosol)
   Genes: lcl_NC_006958_1_prot_WP_003859251_1_2275

3. Acetyl-CoA C-acyltransferase (butanoyl-CoA) (r) (ACACT2r), EC 2.3.1.16, 2.3.1.9
   Butanoyl-CoA + Acetyl-CoA <-> CoA + 3-Oxohexanoyl-CoA  (cytosol)
   Genes: lcl_NC_006958_1_prot_WP_003859251_1_2275

4. 4 hydroxybenzoate NADPHoxygen oxidoreductase  3 hydroxylating (4HBHYOX), EC 1.14.13.33, 1.14.13.2
   4-Hydroxybenzoate + H+ + O2 + NADPH -> 3,4-Dihydroxybenzoate + H2O + NADP+  (cytosol)
   Genes: lcl_NC_006958_1_prot_WP_011265680_1_1044

5. Protocatechuate 3 4 dioxygenase (PCADYOX), EC 1.13.11.3
   3,4-Dihydroxybenzoate + O2 -> Cis,cis-Butadiene-1,2,4-tricarboxylate + 2 H+  (cytosol)
   Genes: lcl_NC_006958_1_prot_WP_003859237_1_2281 and lcl_NC_006958_1_prot_WP_004567634_1_2280

6. 3 carboxy cis cis muconate cycloisomerase (MUCCY_kt), EC 5.5.1.2
   Cis,cis-Butadiene-1,2,4-tricarboxylate + H+ -> 4-Carboxymuconolactone  (cytosol)
   Genes: lcl_NC_006958_1_prot_WP_080558834_1_1942

7. 4-CARBOXYMUCONOLACTONE-DECARBOXYLASE-RXN (4CMLCL_kt), EC 4.1.1.44
   4-Carboxymuconolactone + H+ -> 5-Oxo-4,5-dihydrofuran-2-acetate + CO2  (cytosol)
   Genes: lcl_NC_006958_1_prot_WP_003859243_1_2278

8. Mucolactone isomerase (MUCLI), EC 5.3.3.4
   Mucolactone <-> 5-Oxo-4,5-dihydrofuran-2-acetate  (cytosol)
   Genes: lcl_NC_006958_1_prot_WP_003859234_1_2283

9. 3-oxoadipate enol-lactone hydrolase (OXOAEL), EC 3.1.1.24
   5-Oxo-4,5-dihydrofuran-2-acetate + H2O -> 3-Oxoadipate + H+  (cytosol)
   Genes: lcl_NC_006958_1_prot_WP_011015088_1_2276

10. Alcohol dehydrogenase (glycerol) (ALCD19), EC 1.1.1.72, 1.1.1.21
   NADH + D-Glyceraldehyde + H+ <-> NAD+ + Glycerol  (cytosol)
   Genes: lcl_NC_006958_1_prot_WP_011015597_1_2920

11. Alcohol dehydrogenase (butanol) (ALCD4), EC 1.1.1.-
   Butanol + NAD+ <-> NADH + H+ + Butanal  (cytosol)
   Genes: lcl_NC_006958_1_prot_WP_011015597_1_2920

12. Aldose reductase (acetol) (ALR3)
   Acetol + H+ + NADPH -> (S)-Propane-1,2-diol + NADP+  (cytosol)
   Genes: lcl_NC_006958_1_prot_WP_011015597_1_2920

13. Benzoate 1,2-dioxygenase (BZ12DOX), EC 1.14.12.10
   NADH + H+ + O2 + Benzoate -> NAD+ + Cis-1,2-Dihydroxycyclohexa-3,5-diene-1-carboxylate  (cytosol)
   Genes: lcl_NC_006958_1_prot_WP_011015095_1_2287 or (lcl_NC_006958_1_prot_WP_003859226_1_2288 and lcl_NC_006958_1_prot_WP_011015095_1_2287) or (lcl_NC_006958_1_prot_WP_003859226_1_2288 and lcl_NC_006958_1_prot_WP_011015094_1_2286 and lcl_NC_006958_1_prot_WP_011015095_1_2287)

14. 1,2-dihydrodihydroxybenzoate dehydrogenase (BZDIOLDH), EC 1.3.1.25
   NAD+ + Cis-1,2-Dihydroxycyclohexa-3,5-diene-1-carboxylate -> NADH + Catechol + CO2  (cytosol)
   Genes: lcl_NC_006958_1_prot_WP_011015096_1_2289

15. Catechol 1,2-dioxygenase; (CATDOX), EC 1.13.11.1
   Catechol + O2 -> 2 H+ + Cis,cis-Muconate  (cytosol)
   Genes: lcl_NC_006958_1_prot_WP_011015093_1_2285

16. Muconate cycloisomerase (MUCCYCI), EC 5.5.1.1
   Cis,cis-Muconate + H+ <-> Mucolactone  (cytosol)
   Genes: lcl_NC_006958_1_prot_WP_011015092_1_2284

17. Choline dehydrogenase (CHOLD), EC 1.1.1.1, 1.1.1.-
   NAD+ + Choline -> NADH + Betaine aldehyde + H+  (cytosol)
   Genes: lcl_NC_006958_1_prot_WP_011014164_1_1124

18. Alcohol dehydrogenase  reverse rxn  acetaldehyde   ethanol (ALCD2ir), EC 1.1.1.1, 1.1.1.71
   NADH + Acetaldehyde + H+ -> NAD+ + Ethanol  (cytosol)
   Genes: lcl_NC_006958_1_prot_WP_011014164_1_1124 or lcl_NC_006958_1_prot_WP_011015397_1_2680

19. Alcohol dehydrogenase (ethanol) (ALCD2x), EC 1.1.1.1, 1.1.1.71
   Ethanol + NAD+ <-> NADH + H+ + Acetaldehyde  (cytosol)
   Genes: lcl_NC_006958_1_prot_WP_011014164_1_1124 or lcl_NC_006958_1_prot_WP_011015397_1_2680 or lcl_NC_006958_1_prot_WP_011015597_1_2920

20. ALCD3
   1-Propanol + NAD+ <-> NADH + H+ + Propanal  (cytosol)
   Genes: lcl_NC_006958_1_prot_WP_011015597_1_2920

21. Alcohol dehydrogenase Propanal (ALCD3ir), EC 1.1.1.51, 1.1.1.2, 1.1.1.1, 1.1.1.202, 1.1.1.21
   NADH + H+ + Propanal <-> 1-Propanol + NAD+  (cytosol)
   Genes: lcl_NC_006958_1_prot_WP_011015597_1_2920